Reaction: Periplasmic O antigen group O:45 polysaccharide with a very long chain length (100 repeat units) + 99 undecaprenyl diphosphate = 100 Cytoplasmic O antigen group O:45 repeat unit on undecaprenyl diphosphate carrier
Not balanced or not checked.
Compounds:
- Periplasmic O antigen group O:45 polysaccharide with a very long chain length (100 repeat units) (MNXM1092348; biggM:OA45_VL)
- undecaprenyl diphosphate (MNXM1364680; chebi:53042), C55H92O7P2, charge 0, SMILES CC(C)=CCCC(C)=CCCC(C)=CCCC(C)=CCCC(C)=CCCC(C)=CCCC(C)=CCCC(C)=CCCC(C)=CCCC(C)=CCCC(C)=CCOP(=O)(O)OP(=O)(O)O
- Cytoplasmic O antigen group O:45 repeat unit on undecaprenyl diphosphate carrier (MNXM1094382; biggM:udcdpglcnac_b1_3_gal_a1_2_fuc_b1_4_rib_a1_3_fucac_b1_4_glc)

The same reaction in each source database:
- BiGG: 99 Undecaprenyl diphosphate + Periplasmic O antigen group O:45 polysaccharide with a very long chain length (100 repeat units) = 100 Cytoplasmic O antigen group O:45 repeat unit on undecaprenyl diphosphate carrier

Names: O-antigen group O:45 polymerase yielding a very long O antigen chain length (100 repeat units)

Source identifiers: BiGG OA45PVL
MetaNetX MNXR159973
